MNXR137304: Acyl-CoA desaturase 1

Reaction: tetradecanoyl-CoA + O2 = tetradecanoyl-9-ene-CoA + 2 H2O
Not balanced or not checked.
Compounds:
- tetradecanoyl-CoA (MNXM1104283; chebi:57385), C35H58N7O17P3S, charge -4, SMILES CCCCCCCCCCCCCC(=O)SCCNC(=O)CCNC(=O)[C@H](O)C(C)(C)COP(=O)([O-])OP(=O)([O-])OC[C@H]1O[C@@H](N2C=NC3=C2N=CN=C3N)[C@H](O)[C@@H]1OP(=O)([O-])[O-]
- O2 (MNXM735438; chebi:15379), O2, charge 0, SMILES O=O
- tetradecanoyl-9-ene-CoA (MNXM6450; seedM:cpd16830)
- H2O (WATER; mnx:WATER), H2O, charge 0, SMILES [H]O[H]

The same reaction in each source database:
- ModelSEED rxn13041 (Acyl-CoA desaturase 1; OLE1_c14): O2 + 2 H+ + Myristoyl-CoA = 2 H2O + tetradecanoyl-9-ene-CoA
